# Rchy1, ring finger and CHY zinc finger domain containing 1 (Mus musculus)

Lipid-related gene in the LIPID MAPS Proteome Database (LMP003204). Gene ID 68098. UniProt Q9CR50.

Synonyms: ARNIP; CHIMP; Pirh2; Zfp363; Znf363
Map Location: 5 E2 5
Summary: This gene encodes a protein containing CHY-, CTCHY-, and RING-type zinc-fingers. The encoded protein functions as an E3 ubiquitin ligase, and mediates the degradation of target proteins such as p53. The activity of this protein is important in cell cycle regulation. Alternative splicing results in multiple transcript variants. [provided by RefSeq, Nov 2012]
GO function: zinc ion binding (IEA)
Domains: Rubredoxin-type_fold; Zinc finger, CTCHY-type; Zinc finger, RING/FYVE/PHD-type; Zinc finger, RING-type